Reaction: S-adenosyl-L-homocysteine (MNXM1102167) + 3-methyl-L-tyrosine (MNXM145740) + H(+) (MNXM1) = S-adenosyl-L-methionine (MNXM1363767) + L-tyrosine (MNXM76)
Mass and charge balanced.

The same reaction in each source database:
- KEGG: S-Adenosyl-L-methionine + L-Tyrosine <=> S-Adenosyl-L-homocysteine + 3-Methyl-L-tyrosine
- MetaCyc: S-adenosyl-L-methionine + L-tyrosine => S-adenosyl-L-homocysteine + 3-methyl-L-tyrosine + H+
- Rhea: L-tyrosine + S-adenosyl-L-methionine = 3-methyl-L-tyrosine + S-adenosyl-L-homocysteine + H(+)
- ModelSEED: S-Adenosyl-L-methionine + L-Tyrosine = S-Adenosyl-homocysteine + H+ + 3-Methyl-L-tyrosine

Names: S-adenosyl-L-methionine:L-tyrosine C3-methyltransferase; L-tyrosine C(3)-methyltransferase
EC numbers: 2.1.1.304 (L-tyrosine C(3)-methyltransferase)
Source identifiers: KEGG R10964, MetaCyc RXN-15305, Rhea 41428, ModelSEED rxn44402
MetaNetX MNXR114271
